EC 1.3.1.82: (-)-isopiperitenone reductase (BRENDA)
Reaction: (+)-cis-isopulegone + NADP+ = (-)-isopiperitenone + NADPH + H+
Class: Oxidoreductases > Acting on the CH-CH group of donors > With NAD+ or NADP+ as acceptor
Synonyms: IPR, isopiperitenone reductase, More, NADPH-dependent isopiperitenone reductase
KEGG pathways: Biosynthesis of secondary metabolites; Monoterpenoid biosynthesis
MetaCyc pathways: menthol biosynthesis

Ringer, K.L.; Davis, E.M.; Croteau, R. Monoterpene metabolism. Cloning, expression, and characterization of (-)-isopiperitenol/(-)-carveol dehydrogenase of peppermint and spearmint (2005), Plant Physiol., 137, 863-872.
Organisms: Mentha spicata, Mentha x piperita
Natural substrates and products: (-)-isopiperitenone + NADPH + H+ -> (+)-cis-isopulegone + NADP+ (the soluble NADPH-dependent, endocyclic double-bond reductase reduces (-)-isopiperitenone to (+)-cis-isopulegone, pathways of monoterpene biosynthesis, overview) [Mentha x piperita, Mentha spicata]
Substrates and products: (-)-isopiperitenone + NADPH + H+ -> (+)-cis-isopulegone + NADP+ [Mentha x piperita, Mentha spicata]
Cofactors: NADPH [Mentha spicata]; NADPH (dependent on) [Mentha x piperita]
Localisation: soluble [Mentha x piperita]

Ringer, K.L.; McConkey, M.E.; Davis, E.M.; Rushing, G.W.; Croteau, R. Monoterpene double-bond reductases of the (-)-menthol biosynthetic pathway: isolation and characterization of cDNAs encoding (-)-isopiperitenone reductase and (+)-pulegone reductase of peppermint (2003), Arch. Biochem. Biophys., 418, 80-92.
Organisms: Mentha x piperita
Protein: cv. Black Mitcham
Natural substrates and products: (-)-isopiperitenone + NADPH + H+ -> (+)-cis-isopulegone + NADP+ (pathways of monoterpene biosynthesis, overview)
Substrates and products: (-)-isopiperitenone + NADPH + H+ -> (+)-cis-isopulegone + NADP+ (regiospecific and stereospecific reductase)
Cofactors: NADPH (dependent on)
KM: 0.001 mM for (-)-isopiperitenone (pH 5.5, recombinant enzyme); 0.0022 mM for NADPH (pH 5.5, recombinant enzyme)
kcat: 1.3 s-1 for NADPH (pH 5.5, recombinant enzyme); 1.3 s-1 for (-)-isopiperitenone (pH 5.5, recombinant enzyme)
Source tissue: epidermis; leaf; plant oil gland
Subunits: dimer (2 * 34409, sequence calculation, 2 * 38000, SDS-PAGE)
Molecular weight: 34409 Da (2 * 34409, sequence calculation, 2 * 38000, SDS-PAGE); 38000 Da (2 * 34409, sequence calculation, 2 * 38000, SDS-PAGE); 60000 Da (about, gel filtration)
pH optimum: 5.5 (wild-type enzyme); 6.5 (truncated mutant enzyme)
pH range: 4.5-7.5 (50% of maximal activity within this range, wild-type enzyme); 5-8 (50% of maximal activity within this range, deletion mutant enzyme)
Cloning: DNA and amino acid sequence determination and analysis, functional expression of wild-type enzyme in Escherichia coli strain BL21(DE3), expression of a mutant cloning artifact that has a seven residue deletion at the C-terminus and bores an additional 33 vector-derived residues
Purification: recombinant wild-type enzyme from Escherichia coli strain BL21(DE3) to over 60% homogeneity, and to over 90% purity for the truncated mutant enzyme
Names used: (-)-isopiperitenone reductase is a member of the short-chain dehydrogenase/reductase superfamily

Hassanpour, H.; Khavari-Nejad, R.; Niknam, V.; Razavi, K.; Najafi, F. Effect of penconazole and drought stress on the essential oil composition and gene expression of Mentha pulegium L. (Lamiaceae) at flowering stage (2014), Acta Physiol. Plant., 36, 1167-1175 .
Organisms: Mentha pulegium
Natural substrates and products: (-)-isopiperitenone + NADPH + H+ -> (+)-cis-isopulegone + NADP+; GC-MS analysis shows that pulegone and menthone with 87.92% of total compositions are the major compounds in Mentha pulegium at flowering stage
Cofactors: NADPH
Expression: up-regulated (penconazole and drought stresses alter the essential oil composition of the plant, the amount of (+)-cis-isopulegone is about 2fold increased. Penconazole and drought stress upregulates the iPR enzyme expression)
Source tissue: flower; leaf; seed; seedling
Cloning: gene iPR, sequence comparisons, semi-quantitative RT-PCR enzyme exxpression analysis
Names used: IPR; NADPH-dependent isopiperitenone reductase

Lygidakis, A.; Karuppiah, V.; Hoeven, R.; Ni Cheallaigh, A.; Leys, D.; Gardiner, J.M.; Toogood, H.S.; Scrutton, N.S. Pinpointing a mechanistic switch between ketoreduction and Ene reduction in short-chain dehydrogenases/reductases (2016), Angew. Chem. Int. Ed. Engl., 55, 9596-9600 .
Organisms: Mentha x piperita
Protein: Q6WAU1
Natural substrates and products: (2S,5R)-5-methyl-2-(propan-2-yl)cyclohexan-1-one + NADP+ -> (2S,5R)-5-methyl-2-(propan-2-yl)cyclohexan-1-ol + (1S,2R,5R)-5-methyl-2-(propan-2-yl)cyclohexan-1-ol + NADPH + H+ (reaction of enzyme mutant E238Y, not of the wild-type enzyme); 2,6,6-trimethyl-4-oxocyclohex-2-ene-1-carbaldehyde + NADP+ -> 2,2,6-trimethyl-4-oxocyclohexane-1-carbaldehyde + NADPH + H+; 3,5,5-trimethyl-4-(propan-2-yl)cyclohex-2-en-1-one + NADP+ -> 3,3,5-trimethyl-4-(propan-2-yl)cyclohexan-1-one + NADPH + H+; 3,5,5-trimethylcyclohex-2-en-1-one + NADP+ -> 3,3,5-trimethylcyclohexan-1-one + NADPH + H+; 3,5-dimethylcyclohex-2-en-1-one + NADP+ -> 3,5-dimethylcyclohexan-1-one + NADPH + H+; 3-methyl-6-(prop-1-en-2-yl)cyclohex-2-en-1-one + NADP+ -> 5-methyl-2-(prop-1-en-2-yl)cyclohexan-1-one + NADPH + H+; 3-methyl-6-(propan-2-yl)cyclohex-2-en-1-one + NADP+ -> 5-methyl-2-(propan-2-yl)cyclohexan-1-one + NADPH + H+; compound analysis by GS-MS. 3-methyl-6-(prop-1-en-2-yl)cyclohex-2-en-1-one is a poor substrate for enzyme mutant E238Y. Substrate specificity of wild-type and mutant enzymes and ligand binding structure analysis, overview
Cofactors: NADP+
Function: evolution (the enzyme belongs to the short-chain dehydrogenases/reductases SDR superfamily. A sequence alignment of the three ketoreductases MMR, MNMR, and salutaridine reductase (45-49% homology to Mentha enzymes) from Papaver somniferum with Mentha pipertita enzyme IPR shows each enzyme contains typical SDR-like motifs, such as those involved in central beta-sheet stabilization, and a TGxxxGhG motif); the catalytic acid residue in enzyme IPR is Glu238, analysis of its role in reaction mechanism
Variants: E238Y (site-directed mutagenesis, the mutant shows highly altered substrate specificity compared to the wild-type enzyme)
Subunits: enzyme three-dimensional structure analysis, overview
pH optimum: 6 (assay at)
Temperature optimum: 25 °C (assay at)
Crystal structure: enzyme IPR in apoform and in complex with NADP+, alkene 3-methyl-6-(prop-1-en-2-yl)cyclohex-2-en-1-one, and beta-cyclocitral, X-ray diffraction structure determination and analysis using using SalR crystal structure, PDB ID 3O26, at 1.2 and 1.7 A resolution, respectively, via molecular replacement, PDB ID 5LCX
Names used: IPR; isopiperitenone reductase

Qadri, M.; Deshidi, R.; Shah, B.A.; Bindu, K.; Vishwakarma, R.A.; Riyaz-Ul-Hassan, S. An endophyte of Picrorhiza kurroa Royle ex. Benth, producing menthol, phenylethyl alcohol and 3-hydroxypropionic acid, and other volatile organic compounds (2015), World J. Microbiol. Biotechnol., 31, 1647-1654 .
Organisms: Diaporthe phaseolorum, Diaporthe phaseolorum PR4
Protein: A0A0N9JVF9 (endophyte isolated from rhizomes of Picrorhiza kurroa, the ITS1-5.8S-ITS2 ribosomal gene sequence shows highest similarity of 99% with Diaporthe phaseolorum followed by 98% with Phomopsis liquidambari, strain PR4 is taxonomically placed under the species, Diaporthe phaseolorum) [Diaporthe phaseolorum, Diaporthe phaseolorum PR4]
Function: metabolism (the enzyme is involved in the monoterpene biosynthetic pathway and menthol biosysnthetic pathway of fungal strain PR4) [Diaporthe phaseolorum]; physiological function (the enzyme products are important for intra- and extracellular pathogen defense, the cell extract is biologicaly active against several pathogenic organisms, overview) [Diaporthe phaseolorum]
Source tissue: cell culture [Diaporthe phaseolorum]
Cloning: gene ipr, DNA and amino acid sequence determination and analysis, sequence comparisons [Diaporthe phaseolorum]
Names used: IPR [Diaporthe phaseolorum]; isopiperitenone reductase [Diaporthe phaseolorum]

Rahimi, Y.; Taleei, A.; Ranjbar, M. Changes in the expression of key genes involved in the biosynthesis of menthol and menthofuran in Mentha piperita L. under drought stress (2017), Acta Physiol. Plant., 39, 203 .
Organisms: Mentha x piperita
Protein: Q6WAU1
Natural substrates and products: (-)-isopiperitenone + NADPH + H+ -> (+)-cis-isopulegone + NADP+
Expression: up-regulated (the gene expression level of the enzyme is increased due to water stress)
Localisation: cytosol
Names used: IPR